ATL2 (atlastin GTPase 2)
Signalling relations curated in SPIKE. Organism: Homo sapiens.

Interacts with: SPANXB1 (IP) [PMID 19665976]; YWHAZ [PMID 15161933]